Organism: Homo sapiens

Receptors in cell-cell communication lists:
ANXA1 (Annexin A1): listed by ConnectomeDB2025; PMID 33473125
LRP1 (Prolow-density lipoprotein receptor-related protein 1): listed by ConnectomeDB2025; PMID 36028175

Ligand: CEMIP
Protein name: Cell migration-inducing and hyaluronan-binding protein